Organism: Dengue virus 4 Thailand/0476/1997
EC: 3.4.21.91, 3.6.1.15, 3.6.4.13, 2.1.1.56, 2.1.1.57, 2.7.7.48
Specific function: Plays a role in virus budding by binding to the cell membrane and gathering the viral RNA into a nucleocapsid that forms the core of a mature virus particle. During virus entry, may induce genome penetration into the host cytoplasm after hemifusion induced by the surface proteins. Can migrate to the cell nucleus where it modulates host functions. Overcomes the anti-viral effects of host EXOC1 by sequestering and degrading the latter through the proteasome degradation pathway.Inhibits RNA silencing by interfering with host Dicer.Prevents premature fusion activity of envelope proteins in trans-Golgi by binding to envelope protein E at pH6.0. After virion release in extracellular space, gets dissociated from E dimers.Acts as a chaperone for envelope protein E during intracellular virion assembly by masking and inactivating envelope protein E fusion peptide. prM is the only viral peptide matured by host furin in the trans-Golgi network probably to avoid catastrophic activation of the viral fusion activity in acidic Golgi compartment prior to virion release. prM-E cleavage is inefficient, and many virions are only partially matured. These uncleaved prM would play a role in immune evasion.May play a role in virus budding. Exerts cytotoxic effects by activating a mitochondrial apoptotic pathway through M ectodomain. May display a viroporin activity.Binds to host cell surface receptor and mediates fusion between viral and cellular membranes. Envelope protein is synthesized in the endoplasmic reticulum in the form of heterodimer with protein prM. They play a role in virion budding in the ER, and the newly formed immature particle is covered with 60 spikes composed of heterodimer between precursor prM and envelope protein E. The virion is transported to the Golgi apparatus where the low pH causes dissociation of PrM-E heterodimers and formation of E homodimers. prM-E cleavage is inefficient, and many virions are only partially matured. These uncleaved prM would play a role in immune evasion.Involved in immune evasion, pathogenesis and viral replication. Once cleaved off the polyprotein, is targeted to three destinations: the viral replication cycle, the plasma membrane and the extracellular compartment. Essential for viral replication. Required for formation of the replication complex and recruitment of other non-structural proteins to the ER-derived membrane structures. Excreted as a hexameric lipoparticle that plays a role against host immune response. Antagonizing the complement function. Binds to the host macrophages and dendritic cells. Inhibits signal transduction originating from Toll-like receptor 3 (TLR3).Disrupts the host endothelial glycocalyx layer of host pulmonary microvascular endothelial cells, inducing degradation of sialic acid and shedding of heparan sulfate proteoglycans. NS1 induces expression of sialidases, heparanase, and activates cathepsin L, which activates heparanase via enzymatic cleavage. These effects are probably linked to the endothelial hyperpermeability observed in severe dengue disease.Component of the viral RNA replication complex that functions in virion assembly and antagonizes the host immune response.Required cofactor for the serine protease function of NS3. May have membrane-destabilizing activity and form viroporins (By similarity).Displays three enzymatic activities: serine protease, NTPase and RNA helicase. NS3 serine protease, in association with NS2B, performs its autocleavage and cleaves the polyprotein at dibasic sites in the cytoplasm: C-prM, NS2A-NS2B, NS2B-NS3, NS3-NS4A, NS4A-2K and NS4B-NS5. NS3 RNA helicase binds RNA and unwinds dsRNA in the 3' to 5' direction.Regulates the ATPase activity of the NS3 helicase activity. NS4A allows NS3 helicase to conserve energy during unwinding. Plays a role in the inhibition of the host innate immune response. Interacts with host MAVS and thereby prevents the interaction between DDX58 and MAVS. In turn, IFN-beta production is impaired. Interacts with host AUP1 which mediates induction of lipophagy in host cells and facilitates production of virus progeny particles (By similarity).Functions as a signal peptide for NS4B and is required for the interferon antagonism activity of the latter.Induces the formation of ER-derived membrane vesicles where the viral replication takes place. Inhibits interferon (IFN)-induced host STAT1 phosphorylation and nuclear translocation, thereby preventing the establishment of cellular antiviral state by blocking the IFN-alpha/beta pathway.Replicates the viral (+) and (-) RNA genome, and performs the capping of genomes in the cytoplasm. NS5 methylates viral RNA cap at guanine N-7 and ribose 2'-O positions. Besides its role in RNA genome replication, also prevents the establishment of cellular antiviral state by blocking the interferon-alpha/beta (IFN-alpha/beta) signaling pathway. Inhibits host TYK2 and STAT2 phosphorylation, thereby preventing activation of JAK-STAT signaling pathway (By similarity). May reduce immune responses by preventing the recruitment of the host PAF1 complex to interferon-responsive genes (By similarity).
Domains: FtsJ (PF01728), Flavi_DEAD (PF07652), Flavi_capsid (PF01003), Flavi_glycop_C (PF02832), Flavi_glycoprot (PF00869), Flavi_M (PF01004), Flavi_NS1 (PF00948), Flavi_NS2A (PF01005), Flavi_NS2B (PF01002), Flavi_NS4A (PF01350), Flavi_NS4B (PF01349), Flavi_NS5 (PF00972), Flavi_propep (PF01570), Peptidase_S7 (PF00949)

Gene Ontology:
Biological process: suppression by virus of host type I interferon-mediated signaling pathway; viral RNA genome replication; fusion of virus membrane with host endosome membrane; clathrin-dependent endocytosis of virus by host cell; induction by virus of host autophagy; pore formation by virus in membrane of host cell; suppression by virus of host MAVS activity; suppression by virus of host TYK2 activity; protein oligomerization; virion attachment to host cell; suppression by virus of host STAT2 activity
Cellular component: virion membrane; host cell nucleus; host cell endoplasmic reticulum membrane; integral to membrane; extracellular region; viral capsid; viral envelope; host cell mitochondrion; host cell perinuclear region of cytoplasm; integral to membrane of host cell
Molecular function: ion channel activity; serine-type endopeptidase activity; RNA-directed RNA polymerase activity; structural molecule activity; mRNA (nucleoside-2'-O-)-methyltransferase activity; mRNA (guanine-N7-)-methyltransferase activity; protein dimerization activity; nucleoside-triphosphatase activity; double-stranded RNA binding; RNA helicase activity; ATP binding; metal ion binding

References:
PMID 15476884

Protein: Genome polyprotein (UniProt Q2YHF2, HMDBP14307)